MNXR106384: Transferrin: NAD+ oxidoreductase

Reaction: NADH + 2 Fe(3+) = 2 Fe(2+) + H(+) + NAD(+)
Mass and charge balanced.
Compounds:
- NADH (MNXM10; chebi:57945), C21H27N7O14P2, charge -2, SMILES NC(=O)C1=CN([C@@H]2O[C@H](COP(=O)([O-])OP(=O)([O-])OC[C@H]3O[C@@H](N4C=NC5=C4N=CN=C5N)[C@H](O)[C@@H]3O)[C@@H](O)[C@H]2O)C=CC1
- Fe(3+) (MNXM1370984; chebi:29034), Fe, charge 3, SMILES [Fe+3]
- Fe(2+) (MNXM1370983; chebi:29033), Fe, charge 2, SMILES [Fe+2]
- H(+) (MNXM1; mnx:PROTON), H, charge 1, SMILES [H+]
- NAD(+) (MNXM8; chebi:57540), C21H26N7O14P2, charge -1, SMILES NC(=O)C1=CC=C[N+]([C@@H]2O[C@H](COP(=O)([O-])OP(=O)([O-])OC[C@H]3O[C@@H](N4C=NC5=C4N=CN=C5N)[C@H](O)[C@@H]3O)[C@@H](O)[C@H]2O)=C1
EC numbers: 1.14.12.17 (nitric oxide dioxygenase); 1.16.1.7 (ferric-chelate reductase (NADH)); 1.5.1

The same reaction in each source database:
- BiGG TRNFE (Transferrin: NAD+ oxidoreductase): 2 Fe2+ mitochondria + H+ + Nicotinamide adenine dinucleotide = 2 Iron (Fe3+) + Nicotinamide adenine dinucleotide - reduced
- KEGG R00092 (Fe2+:NAD+ oxidoreductase; NADH:Fe3+ oxidoreductase): NAD+ + 2 Fe2+ <=> NADH + H+ + 2 Fe3+
- SABIO-RK 674: NAD+ + 2 Fe2+ = NADH + H+ + 2 Fe3+
- ModelSEED rxn00068 (Fe2+:NAD+ oxidoreductase; Fe(II):NAD+ oxidoreductase; Ferric-chelate reductase; NADH2:Fe3+ oxidoreductase; NADH:Fe2+ oxidoreductase; NADH:Fe3+ oxidoreductase; NADH:Fe3+-EDTA reductase; R00092; ferric chelate reductase; ferric chelate reductase (ambigous); ferric-chelate reductase; ferric-chelate reductase (NADH); iron chelate reductase; iron chelate reductase (ambigous)): NAD + H+ + 2 Fe+2 = NADH + 2 Fe+3
- ModelSEED rxn27853 (ferric-chelate reductase; FERRIC-CHELATE-REDUCTASE-RXN.e; Fe(II):NAD+ oxidoreductase; Fe2+:NAD+ oxidoreductase; Ferric-chelate reductase; NADH2:Fe3+ oxidoreductase; NADH:Fe2+ oxidoreductase; NADH:Fe3+ oxidoreductase; NADH:Fe3+-EDTA reductase; ferric chelate reductase; ferric chelate reductase (ambigous); ferric-chelate reductase (NADH); iron chelate reductase; iron chelate reductase (ambigous)): NADH + 2 Fe+3 = NAD + H+ + 2 Fe+2
- ModelSEED rxn32326 (Ferric-chelate reductase; Fe(II):NAD+ oxidoreductase; Fe2+:NAD+ oxidoreductase; NADH2:Fe3+ oxidoreductase; NADH:Fe2+ oxidoreductase; NADH:Fe3+ oxidoreductase; NADH:Fe3+-EDTA reductase; ferric chelate reductase; ferric chelate reductase (ambigous); ferric-chelate reductase; ferric-chelate reductase (NADH); iron chelate reductase; iron chelate reductase (ambigous); rxn289_p): NADH + 2 Fe+3 = NAD + H+ + 2 Fe+2
- ModelSEED rxn32328 (Ferric-chelate reductase; Fe(II):NAD+ oxidoreductase; Fe2+:NAD+ oxidoreductase; NADH2:Fe3+ oxidoreductase; NADH:Fe2+ oxidoreductase; NADH:Fe3+ oxidoreductase; NADH:Fe3+-EDTA reductase; ferric chelate reductase; ferric chelate reductase (ambigous); ferric-chelate reductase; ferric-chelate reductase (NADH); iron chelate reductase; iron chelate reductase (ambigous); rxn289_m): NADH + 2 Fe+3 = NAD + H+ + 2 Fe+2
- ModelSEED rxn32703 (Ferric-chelate reductase; Fe(II):NAD+ oxidoreductase; Fe2+:NAD+ oxidoreductase; NADH2:Fe3+ oxidoreductase; NADH:Fe2+ oxidoreductase; NADH:Fe3+ oxidoreductase; NADH:Fe3+-EDTA reductase; ferric chelate reductase; ferric chelate reductase (ambigous); ferric-chelate reductase; ferric-chelate reductase (NADH); iron chelate reductase; iron chelate reductase (ambigous); rxn289_v): NADH + 2 Fe+3 = NAD + H+ + 2 Fe+2
- VMH FE2DH: h + Nicotinamide adenine dinucleotide + 2 Fe2+ => Nicotinamide adenine dinucleotide - reduced + 2 Fe3+
